Regulon: NtrC regulon
Organism: Pseudomonas putida KT2440
Source: RegPrecise 3
Regulator type: Transcription factor
Regulation mode: activator (repressor)
Size: 9 genes in 5 operons
Method: comparative genomics reconstruction; positions are relative to the first gene's start codon
Biological process: Nitrogen assimilation
Effector: Phosphorylated NtrB, signal histidine kinase
Regulator family: Fis
Regulator locus tag: PP5048
Regulog: NtrC - Pseudomonadaceae

Regulated operons:
- amtB2. Site: GGCACCGATTCGGTGCA at -72 (score 4.7). Genes: amtB2 (PP2106): Ammonium transporter.
- glnK-amtB. Sites: TGCACATTTTTCGCGCA at -299 (score 4.6); CGCACCGAAATTGTGCA at -266 (score 5.4). Genes: glnK (PP5234): Nitrogen regulatory protein P-II; amtB (PP5233): Ammonium transporter.
- glnA. Sites: CGCACCCTATTGGTGCG at -236 (score 5.3); CGCATCGTAAGGGTGCA at -205 (score 4.4). Genes: glnA (PP5046): Glutamine synthetase type I (EC 6.3.1.2).
- ybdK-PF04168-PF01841. Sites: CGCCCCATTTCGGTTCA at -295 (score 4.5); CGCCCTTTTTTGATGCG at -256 (score 4.1). Genes: ybdK (PP2688): Carboxylate-amine ligase; PF04168 (PP2687): Conserved hypothetical protein; PF01841 (PP2686): Transglutaminase-like protein.
- ntrB-ntrC. Site: TGCTCTATCTTGGTGCA at -257 (score 4.7). Genes: ntrB (PP5047): Nitrogen regulation protein NR(II) (EC 2.7.3.-); ntrC (PP5048): Nitrogen regulation protein NR(I), Fis family.
